Reaction: UDP-N-acetyl-D-glucosamine + 1D-myo-Inositol 3-phosphate <-> UDP + N-Acetyl-D-glucosaminylinositol-3-phosphate (SABIO-RK)

Mycobacterium smegmatis: D-inositol-3-phosphate glycosyltransferase (EC 2.4.1.250), mshA (A0QQZ8). Source: Characterization of BshA, bacillithiol glycosyltransferase from Staphylococcus aureus and Bacillus subtilis (PMID 22569254).
  UDP-N-acetyl-D-glucosamine + 1D-myo-Inositol 3-phosphate => N-Acetyl-D-glucosaminylinositol-3-phosphate + UDP; inhibited by Mycothiol
  UDP-N-acetyl-D-glucosamine + 1D-myo-Inositol 3-phosphate => UDP + N-Acetyl-D-glucosaminylinositol-3-phosphate; inhibited by 2',3'-Dialdehydo-UDP-N-acetylglucosamine